SEED subsystem: Synechocystis experimental

Hypothesis: The At1g13820/At5g39220/sll1129 protein family (predicted alpha/beta hydrolases) seem to be involed in cell cycle regulation and differentiation in plants and cyanobacteria (possibly via Phosphatidylinositol signaling system, membrane biogenesis or trafficking?)

Observations:

1. The alpha/beta hydrolase superfamily in cyanos is represented by multiple paralogs (an attempt to disambiguate them was made in this Subsystem). The subgroup which includes Arabidopsis genes At1g13820 and At5g39220 is annotated here as "Possible alpha/beta hydrolase superfamily, sll1129 homolog". It's members are present in ALL cyanos, even the ones with small genomes. Only in cyanos.

2. Based on TargetP predictions for these AT genes, AT5G39220 seems to be targeted to chloroplast (lumen??), while At1g13820 is possibly in cytoplasm

3. Phyletic spread: Clear homologs of At1g13820 and At5g39220 are present ONLY in cyanos and plants; they form small gene families in each cyano genome (disambiguated in SS: Synechocystis experimental)

4. The closest characterized homolog [rather distant: 7.2e-19 (27.89%)] is in P. putida:
fig|351746.4.peg.2836: 2-hydroxymuconic semialdehyde hydrolase (EC 3.7.1.9) of of toluene degradation. But this function is unlikely to be preserved in the cyanobacterial and plant distant homologs

5. Gene clustering in cyanobacteria (inpite the fact that these leads are rather weak, as it is common in these organisms), points to association of the At1g13820/At5g39220/sll1129 protein family with cell cycle regulation and differentiation:

(i) with ATP-dependent Clp protease, ATP-binding subunit ClpC (shown to be a pleiotropic regulator in B. subtilis (Msadek et al., 1994; Rashid et al., 1996)
(ii) with Phosphatidate cytidylyltransferase (potentially associated with phosphatidylinositol signaling system??)
(iii) Hypothetical protein YbbP, contains nucleotide-binding domain of DisA bacterial checkpoint controller

6. These weak gene clustering leads seem to be confirmed by co-expression data in AT (from http://atted.jp), where AT5G39220 is co-expressed with:

(i) At3g02310 -SEPALLATA 2 - one of AT MADS domain proteins, global regulator involved in flower and ovule development (PMID: 14555696)
(ii) At5g62230 - ERL1 - receptor-like kinase that, together with ER and ERL2 governs differentiation in protodermal cells
(iii) At4g17480 - palmitoyl protein thioesterase family protein
(iv) and others
BUT no coexpression with At5g50920, plant ClpC homolog (targeted to chloroplast)
No expression data are available for At1g13820.

References

Msadek T, Kunst F, Rapoport G.
MecB of Bacillus subtilis, a member of the ClpC ATPase family, is a pleiotropic regulator controlling competence gene expression and growth at high temperature. Proc Natl Acad Sci U S A. 1994, 91(13):5788-92. PMID: 8016066

Rashid MH, Tamakoshi A, Sekiguchi J. 1996. Effects of mecA and mecB (clpC) mutations on expression of sigD, which encodes an alternative sigma factor, and autolysin operons and on flagellin synthesis in Bacillus subtilis. J Bacteriol. 1996 Aug;178(16):4861-9. PMID: 8759849